IMP biosynthesis via de novo pathway in Clostridium perfringens (strain SM101 / Type A)

Class: Purine metabolism

Sub-pathway: 5-amino-1-(5-phospho-D-ribosyl)imidazole-4-carboxamide from 5-amino-1-(5-phospho-D-ribosyl)imidazole-4-carboxylate
Step 1 of 2: Phosphoribosylaminoimidazole-succinocarboxamide synthase, gene purC (CPR_0671), UniProt Q0SV52, EC 6.3.2.6
  5-amino-1-(5-phospho-D-ribosyl)imidazole-4-carboxylate + L-aspartate + ATP = (2S)-2-[5-amino-1-(5-phospho-beta-D-ribosyl)imidazole-4-carboxamido]succinate + ADP + phosphate + 2 H(+) [RHEA:22628]
  Evidence for the pathway: by sequence model

Sub-pathway: 5-formamido-1-(5-phospho-D-ribosyl)imidazole-4-carboxamide from 5-amino-1-(5-phospho-D-ribosyl)imidazole-4-carboxamide (10-formyl THF route)
Step 1 of 1: Bifunctional purine biosynthesis protein PurH, gene purH (CPR_0675), UniProt Q0SV48, EC 2.1.2.3, 3.5.4.10
  (6R)-10-formyltetrahydrofolate + 5-amino-1-(5-phospho-beta-D-ribosyl)imidazole-4-carboxamide = 5-formamido-1-(5-phospho-D-ribosyl)imidazole-4-carboxamide + (6S)-5,6,7,8-tetrahydrofolate [RHEA:22192]
  IMP + H2O = 5-formamido-1-(5-phospho-D-ribosyl)imidazole-4-carboxamide [RHEA:18445]
  Evidence for the pathway: by sequence model

Sub-pathway: IMP from 5-formamido-1-(5-phospho-D-ribosyl)imidazole-4-carboxamide
Step 1 of 1: Bifunctional purine biosynthesis protein PurH, gene purH (CPR_0675), UniProt Q0SV48, EC 2.1.2.3, 3.5.4.10
  (6R)-10-formyltetrahydrofolate + 5-amino-1-(5-phospho-beta-D-ribosyl)imidazole-4-carboxamide = 5-formamido-1-(5-phospho-D-ribosyl)imidazole-4-carboxamide + (6S)-5,6,7,8-tetrahydrofolate [RHEA:22192]
  IMP + H2O = 5-formamido-1-(5-phospho-D-ribosyl)imidazole-4-carboxamide [RHEA:18445]
  Evidence for the pathway: by sequence model
